SEMA3B
Organism: Homo sapiens
Protein name: Semaphorin-3B

Receptors in cell-cell communication lists:
1. NRP1 (Neuropilin-1): listed by Baccin 2019 (via LIANA), CellTalkDB, ConnectomeDB2025, EMBRACE (via LIANA), LRdb, NicheNet v1, NicheNet v2, OmniPath ligrecextra, Ramilowski 2015, Raredon 2019, connectomeDB2020, iTALK; secreted ligand; inferred from the human pair; literature supported; stimulation; Semaphorins; PMID 10196546, 25335892, 16189514
2. NRP2 (Neuropilin-2): listed by Baccin 2019 (via LIANA), CellTalkDB, ConnectomeDB2025, EMBRACE (via LIANA), LRdb, NicheNet v1, NicheNet v2, OmniPath ligrecextra, Ramilowski 2015, connectomeDB2020, iTALK; secreted ligand; inferred from the human pair; literature supported; predicted; stimulation; PMID 10196546, 25335892, 16189514
3. NRP1+PLXNA4: listed by CellChatDB (via LIANA), CellChatDB v2, Cellinker (via LIANA), LIANA consensus; SEMA3 signalling; secreted signaling; PMID 27533782
4. NRP2+PLXNA1: listed by CellChatDB (via LIANA), CellChatDB v2, Cellinker (via LIANA), LIANA consensus; SEMA3 signalling; secreted signaling; PMID 27533782
5. NRP2+PLXNA2: listed by CellChatDB (via LIANA), CellChatDB v2, Cellinker (via LIANA), LIANA consensus; SEMA3 signalling; secreted signaling; PMID 27533782
6. NRP2+PLXNA3: listed by CellChatDB (via LIANA), CellChatDB v2, Cellinker (via LIANA), LIANA consensus; SEMA3 signalling; secreted signaling; PMID 27533782
7. NRP2+PLXNA4: listed by CellChatDB (via LIANA), CellChatDB v2, Cellinker (via LIANA), LIANA consensus; SEMA3 signalling; secreted signaling; PMID 27533782
8. NRP1+PLXNA1: listed by CellChatDB (via LIANA), CellChatDB v2, LIANA consensus; SEMA3 signalling; secreted signaling; PMID 27533782
9. NRP1+PLXNA2: listed by CellChatDB (via LIANA), CellChatDB v2, LIANA consensus; SEMA3 signalling; secreted signaling; PMID 27533782
10. NRP1+PLXNA3: listed by CellChatDB (via LIANA), CellChatDB v2, LIANA consensus; SEMA3 signalling; secreted signaling; PMID 27533782
11. PLXNA2 (Plexin-A2): listed by ConnectomeDB2025, NicheNet v2; PMID 25335892
12. PLXNA4 (Plexin-A4): listed by ConnectomeDB2025, NicheNet v2; PMID 25335892
13. PLXNA1 (Plexin-A1): listed by NicheNet v2
14. PLXNA3 (Plexin-A3): listed by NicheNet v2
15. PLXNA4+PLXNA2+NRP1: listed by ICELLNET v2; Semaphorin; PMID 25335892
16. PLXNA4+PLXNA2+NRP2: listed by ICELLNET v2; Semaphorin; PMID 25335892